Humulene (cpd06578) in ModelSEED biochemistry

formula C15H24, charge 0, mass 204.0; SMILES C/C1=C\CC/C(C)=C/CC(C)(C)/C=C/C1; InChIKey FAMPSKZZVDUYOS-HRGUGZIWSA-N

Synonyms: (1E,4E,8E)-2,6,6,9-tetramethyl-1,4,8-cycloundecatriene; (1E,4E,8E)-2,6,6,9-tetramethylcycloundeca-1,4,8-triene; (1E,4E,8E)-humula-1(11),4,8-triene; (E,E,E)-2,6,6,9-tetramethyl-1,4,8-cycloundecatriene; 2,6,6,9-tetramethyl-1,4,8-cycloundecatriene; 2,6,6,9-tetramethyl-cycloundeca-1,4,8-triene; alpha-Humulene; alpha-caryophyllene

KEGG C09684; MetaCyc CPD-8233; ChEBI 5768

Formed in:
- Farnesyldiphosphate => PPi + Humulene (rxn12056, EC 4.2.3.-, 4.2.3.104)
- (2Z,6Z)-Farnesyl diphosphate => PPi + Humulene (rxn56597)
Consumed in:
- Humulene => Farnesyldiphosphate (rxn11884)
- NADPH + O2 + H+ + Humulene => H2O + NADP + 10-Hydroxy-alpha-humulene (rxn16774, EC 1.14.13.150)
- O2 + Humulene + Reduced flavin <=> H2O + H+ + Flavin + 10-Hydroxy-alpha-humulene (rxn47664, EC 1.14.14.113)
- O2 + Humulene + reduced [NADPH--hemoprotein reductase] <=> H2O + H+ + 10-Hydroxy-alpha-humulene + oxidized [NADPH--hemoprotein reductase] (rxn50078)